MNXR145976: Phosphatidylglycerophosphate transport via ABC system (n-C16:1, periplasm)

Reaction: H(+) [side 1] + ADP [side 1] + Phosphatidylglycerophosphate (dihexadec-9-enoyl, n-C16:1) [side 2] + phosphate [side 1] = ATP [side 1] + Phosphatidylglycerophosphate (dihexadec-9-enoyl, n-C16:1) [side 1] + H2O [side 1]
Mass and charge balanced. Transport between compartments.
Compounds:
- H(+) (MNXM1; mnx:PROTON), H, charge 1, SMILES [H+]
- ADP (MNXM40333; chebi:456216), C10H12N5O10P2, charge -3, SMILES NC1=NC=NC2=C1N=CN2[C@@H]1O[C@H](COP(=O)([O-])OP(=O)([O-])[O-])[C@@H](O)[C@H]1O
- Phosphatidylglycerophosphate (dihexadec-9-enoyl, n-C16:1) (MNXM739994; biggM:pgp161), C38H70O13P2, charge -2, SMILES CCCCCCC=CCCCCCCCC(=O)OCC(COP(=O)([O-])OCC(O)COP(=O)([O-])O)OC(=O)CCCCCCCC=CCCCCCC
- phosphate (MNXM9; chebi:43474), HO4P, charge -2, SMILES [H]OP(=O)([O-])[O-]
- ATP (MNXM3; chebi:30616), C10H12N5O13P3, charge -4, SMILES NC1=NC=NC2=C1N=CN2[C@@H]1O[C@H](COP(=O)([O-])OP(=O)([O-])OP(=O)([O-])[O-])[C@@H](O)[C@H]1O
- H2O (WATER; mnx:WATER), H2O, charge 0, SMILES [H]O[H]

The same reaction in each source database:
- BiGG PGP161abcpp (Phosphatidylglycerophosphate transport via ABC system (n-C16:1, periplasm)): ADP C10H12N5O10P2 [cytosol] + H+ [cytosol] + Phosphate [cytosol] + Phosphatidylglycerophosphate (dihexadec-9-enoyl, n-C16:1) [periplasm] = ATP C10H12N5O13P3 [cytosol] + H2O H2O [cytosol] + Phosphatidylglycerophosphate (dihexadec-9-enoyl, n-C16:1) [cytosol]
